beta-hematin (cpd23056) in ModelSEED biochemistry

formula C68H60Fe2N8O8, charge -2, mass 1228.965; SMILES C=CC1=C(C)C2=Cc3c(C=C)c(C)c4[n]3[Fe-2]356[O]C(=O)CCc7c(C)c8[n]9c7=CC7=[N+]%10C(=Cc%11c(C)c(C=C)c%12[n]%11[Fe-2]9%10([O]C(=O)CCC9=C(C)C(=C4)[N+]3=C9C=c3c(CCC(=O)[O-])c(C)c([n]35)=CC1=[N+]26)[N+]1=C(C=8)C(C=C)=C(C)C1=C%12)C(C)=C7CCC(=O)[O-]; InChIKey LIDZSKZUZVDYIJ-AWOXZACZSA-J

Synonyms: mu-[3,3'-(7,12-diethenyl-3,8,13,17-tetramethylporphyrin-2,18-diyl-1kappa(4)N(21),N(22),N(23),N(24))dipropanoato(4-)]-mu-[3,3'-(7,12-diethenyl-3,8,13,17-tetramethylporphyrin-2,18-diyl-2kappa(4)N(21),N(22),N(23),N(24))dipropanoato-1kappaO(4-)]diferrate(2-)

MetaCyc CPD-11680; ChEBI 55377

Formed in:
- 2 Fe-protoporphyrin IX <=> beta-hematin (rxn21121, EC 4.99.1.8)
Consumed in:
- beta-hematin <=> Hemozoin (rxn21487)